Possible Homo sapiens genes, matched automatically to the figure's text: MIR652, AR, ZEB1

Caption: (A) Model of miR-652-mediated mechanism of EMT in PC3 cells. The presence of miR-652 results in downregulation of the PPP2R3A regulatory subunit (B”) of PP2A, resulting in inhibition of PP2A activity. This leads to the abrogation of PP2A-mediated inhibition of AKT and ERK kinases, resulting in their phosphorylation and activation. The result is increased cell growth, survival and EMT, with the downregulation of Ecadherin, and upregulation of the mesenchymal markers, N-cadherin and ZEB1. (B) Model of miR-652-mediated neuroendocrine differentiation of LNCaP cells. The presence of miR-652 results in downregulation of the PPP2R3A regulatory subunit (B”) of PP2A, resulting in inhibition of PP2A activity. This leads to the abrogation of PP2A-mediated inhibition of AKT and ERK kinases, resulting in their phosphorylation and activation. Activated AKT and ERK are both able to phosphorylate the androgen receptor (AR), resulting in its degradation. PP2A inhibition by miR-652 also releases the Wnt pathway from inhibition, resulting in the phosphorylation (Ser552) and activation of β-catenin, which allows its translocation to the nucleus to impact gene transcription. Activated β-catenin, together with degradation of AR results in transcription of proteins required for neuroendocrine differentiation, specifically, NSE. MiR-652 may also directly inhibit p53, leading to p21 inactivation. Together, this would allow the cells to undergo cell cycle progression.
Paper: MicroRNA-652 induces NED in LNCaP and EMT in PC3 prostate cancer cells. Robert K. Nam, et al. Oncotarget. 2018 Apr 10;9(27):19159-19176. PMC5922385, F8
Pathway figure: Model of miR-652-mediated mechanism of EMT in PC3 cells
